A compound

## Properties
* Formula: C25H16O12
* Exact mass: 508.0642
* Mol weight: 508.3873

## Classification
* Lipids > PK  Polyketides > PK13 Aromatic polyketides > PK1302 Naphthalenes and naphthoquinones

Name of this compound: Griseorhodin A
KEGG compound C12048

## Cross-references
* CAS: 11048-91-2
* PubChem: 14203
* ChEBI: 29606
* LIPIDMAPS: LMPK13020001
* 3DMET: B05604
* NIKKAJI: J14.587D
